Regulon: RirA regulon
Organism: Rhizobium etli CFN 42
Source: RegPrecise 3
Regulator type: Transcription factor
Regulation mode: repressor
Size: 41 genes in 16 operons
Method: comparative genomics reconstruction; positions are relative to the first gene's start codon
Biological process: Iron homeostasis
Effector: Iron ion, (Fe2+)
Regulator family: Rrf2
Regulator locus tag: RHE_CH00735
Regulog: RirA - Rhizobiales

Regulated operons:
Operon vbsA-vbsD-vsbL
  Site: GATGAGAATTTTTTTCTTC at -126 (score 4.1)
  vbsA (RHE_PF00459): Vicibactin synthetase small component, acetyltransferase
  vbsD (RHE_PF00460): Vicibactin extrusion protein (Na(+)/drug antiporter), MATE family of MDR efflux pumps
  vsbL (RHE_PF00461): Vicibactin biosynthesis, putative cystathionine beta-lyase
Operon hmuP-hmuS-hmuT-hmuU-hmuV
  Site: TATGAGTAAGAAAGTCAAG at -78 (score 4.8)
  hmuP (RHE_CH03267): Hemin ABC transporter, hemin uptake protein
  hmuS (RHE_CH03268): Hemin transport system, degrading protein
  hmuT (RHE_CH03269): Hemin ABC transporter, periplasmic protein
  hmuU (RHE_CH03270): Hemin ABC transporter, permease protein
  hmuV (RHE_CH03271): Hemin ABC transporter, ATPase protein
Operon vbsC-fhuD-fhuB
  Site: GGTGATAACAGGAGTCAAG at -49 (score 4.2)
  vbsC (RHE_PF00463): vicibactin acetylase
  fhuD (RHE_PF00464): Ferric hydroxamate ABC transporter (TC 3.A.1.14.3), periplasmic substrate binding protein FhuD
  fhuB (RHE_PF00465): Ferric hydroxamate ABC transporter (TC 3.A.1.14.3), permease component FhuB
Operon PF00501
  Site: GTTGACTGCTATTGTCAAG at -11 (score 5.2)
  PF00501 (RHE_PE00160): Long-chain-fatty-acid--CoA ligase (EC 6.2.1.3)
Operon PF04773-cyaK
  Site: CTTGACTTTTTCACTCTAC at -55 (score 4.4)
  PF04773 (RHE_CH02695): putative exported protein, TonB-dependent receptor protein
  cyaK (RHE_CH02696): Adenylate cyclase (EC 4.6.1.1)
Operon PF10087-RHE_CH03263-PF03992
  Sites: TATGATCAAAACAGTCTAC at -107 (score 4); CTTTACTCTAAAAATCAAG at -82 (score 4.2)
  PF10087 (RHE_CH03264): hypothetical protein
  RHE_CH03263: hypothetical protein
  PF03992 (RHE_CH03262): Hypothetical monooxygenase
Operon RHE_CH03266-tonB
  Site: CTTGACTTTCTTACTCATA at -118 (score 4.8)
  RHE_CH03266: hypothetical protein
  tonB (RHE_CH03265): Ferric siderophore transport system energy transducer
Operon fecI
  Site: CTTGACTCCTGTTATCACC at -134 (score 4.2)
  fecI (RHE_PF00462): RNA polymerase, sigma-24 subunit, ECF subfamily
Operon shmR
  Sites: CTTGATGGATTTGTTCAAG at -179 (score 4.1); GTTGACAACAGAAGTCATG at -143 (score 5.1)
  shmR (RHE_CH03076): Outer membrane heme receptor, TonB-dependent
Operon fhuA2-fhuF
  Site: GCTGACAAAAATAATCACC at -84 (score 4.3)
  fhuA2 (RHE_PF00469): TonB-dependent siderophore receptor
  fhuF (RHE_PF00468): Ferric reductase (1.6.99.14)
Operon sufS2-sufB-PF01541-sufC-sufD-sufS-PF01883-sufA
  Site: CTTGACTAACGTTGTCAGC at -238 (score 4.7)
  sufS2 (RHE_CH02254): Cysteine desulfurase (EC 2.8.1.7)
  sufB (RHE_CH02253): ABC transporter involved in Fe-S cluster assembly, permease protein
  PF01541 (RHE_CH02252): Excinuclease ABC, C subunit-like
  sufC (RHE_CH02251): ABC transporter involved in Fe-S cluster assembly, ATP-binding protein
  sufD (RHE_CH02250): ABC transporter involved in Fe-S cluster assembly, permease protein
  sufS (RHE_CH02249): Cysteine desulfurase (EC 2.8.1.7), SufS subfamily
  PF01883 (RHE_CH02248): PaaD-like protein (DUF59) involved in Fe-S cluster assembly
  sufA (RHE_CH02247): Iron binding protein SufA for iron-sulfur cluster assembly
Operon fbpA-fbpB-fbpC
  Sites: TTTGAAATATCAGGTCAAG at -118 (score 4.1); CTTGAAATAGGTAGTCAAG at -68 (score 4.8)
  fbpA (RHE_CH04056): Ferric iron ABC transporter, periplasmic protein
  fbpB (RHE_CH04057): Ferric iron ABC transporter, permease protein
  fbpC (RHE_CH04058): Ferric iron ABC transporter, ATP-binding protein
Operon rirA
  Site: GCTGAATGCGAATTTCATA at -87 (score 3.8)
  rirA (RHE_CH00735): Iron-responsive transcriptional repressor, Rrf2 family
Operon eitA-eitB-eitC
  Site: GTTGATAAATTTGGTCTTG at -35 (score 4.1)
  eitA (RHE_PF00269): iron ABC transporter, periplasmic component
  eitB (RHE_PF00270): iron ABC transporter, permease component
  eitC (RHE_PF00271): iron ABC transporter, ATPase component
Operon fumC
  Site: CATGACTGTGATCATCAAT at -119 (score 4.1)
  fumC (RHE_CH02383): Fumarate hydratase class II (EC 4.2.1.2)
Operon vbsS-vbsO
  Site: GAAGAAAAAAATTCTCATC at -324 (score 4.1)
  vbsS (RHE_PF00457): Vicibactin biosynthesis, peptide synthetase
  vbsO (RHE_PF00456): Vicibactin biosynthesis, L-lysine 6-monooxygenase protein
